# uncharacterized protein
KEGG ortholog K09701

[Functional classification]
KEGG Orthology (KO) > Not Included in Pathway or Brite > Poorly characterized > Function unknown

[Genes in model organisms]
Mycobacterium tuberculosis H37Rv: Rv0448c

[Cross-references]
COG: COG3496
